Organism: Homo sapiens

Regulation collected from pathway and interaction resources:
E2F4 (Transcription factor E2F4) regulates transcription of [this gene product] [HTRIdb; PMID 17531812]

Intercellular roles and location: intracellular

Target: IFT56
Identifier: A0AVF1
Protein name: Intraflagellar transport protein 56